Organism: Homo sapiens
Source: CORUM
Cell line: in vitro
Purification: coimmunoprecipitation
Reference: PMID 10722692

Subunits (3):
- COPS5 (COP9 signalosome subunit 5): COP9 signalosome complex subunit 5
- NCOA1 (nuclear receptor coactivator 1): Nuclear receptor coactivator 1
- PGR (progesterone receptor): Progesterone receptor

Complex: COPS5-NCOA1-PGR complex
Synonyms: JAB1-SRC1-PGR complex
Functions: nucleus; positive regulation of DNA-templated transcription; cellular response to progesterone stimulus
Drugs: Using gene expression experiments in CV-1 cells, it was shown that (the non-FDA approved progesterone receptor ligand) promegestone (R5020) increases the activity of the COPS5-NCOA1-PGR complex (PMID: 10722692).
